Mycotoxin biosynthesis in Leptosphaeria maculans (Blackleg fungus) (Phoma lingam)

Class: Mycotoxin biosynthesis

Member: Cytochrome P450 monooxygenase sirB, gene sirB, UniProt Q6Q884, EC 1.-.-.-
  Cofactors: heme
  Location: Membrane; Multi-pass membrane protein
  Function: Cytochrome P450 monooxygenase; part of the gene cluster that mediates the biosynthesis of sirodesmin PL, an epipolythiodioxopiperazine (ETP) characterized by a disulfide bridged cyclic dipeptide and that acts as a phytotoxin which is involved in the blackleg didease of canola (PubMed:15387811, PubMed:18272357, PubMed:19762440). SirD catalyzes the O-prenylation of L-tyrosine (L-Tyr) in the presence of dimethylallyl diphosphate (DMAPP) to yield 4-O-dimethylallyl-L-Tyr, and therefore represents probably the first pathway-specific enzyme in the biosynthesis of sirodesmin PL (PubMed:19762440, PubMed:21038099, PubMed:24083562). 4-O-dimethylallyl-L-Tyr, then undergoes condensation with L-Ser in a reaction catalyzed by the non-ribosomal peptide synthase sirP to form the diketopiperazine (DKP) backbone (PubMed:18272357). Further bishydroxylation of the DKP performed by the cytochrome P450 monooxygenase sirC leads to the production of the intermediate phomamide (PubMed:27390873). This step is essential to form the reactive thiol group required for toxicity of sirodesmin PL (PubMed:27390873). The next steps of sirodesmin biosynthesis are not well understood yet, but some predictions could be made from intermediate compounds identification (PubMed:18272357). Phomamide is converted into phomalizarine via oxidation, probably by sirT (PubMed:18272357). Further oxidation, methylation (by sirM or sirN) and reduction steps convert phomalizarine to deacetyl sirodesmin (PubMed:18272357). Finally, acetyltransferase sirH probably acetylates deacetyl sirodesmin to produce sirodesmin PL (PubMed:18272357).
  Evidence for the pathway: curator inference (PMID:15387811)
Member: Cytochrome P450 monooxygenase sirC, gene sirC, UniProt Q6Q881, EC 1.-.-.-
  Cofactors: heme
  Location: Membrane; Single-pass membrane protein
  Function: Cytochrome P450 monooxygenase; part of the gene cluster that mediates the biosynthesis of sirodesmin PL, an epipolythiodioxopiperazine (ETP) characterized by a disulfide bridged cyclic dipeptide and that acts as a phytotoxin which is involved in the blackleg didease of canola (PubMed:15387811, PubMed:18272357, PubMed:19762440). SirD catalyzes the O-prenylation of L-tyrosine (L-Tyr) in the presence of dimethylallyl diphosphate (DMAPP) to yield 4-O-dimethylallyl-L-Tyr, and therefore represents probably the first pathway-specific enzyme in the biosynthesis of sirodesmin PL (PubMed:19762440, PubMed:21038099, PubMed:24083562). 4-O-dimethylallyl-L-Tyr, then undergoes condensation with L-Ser in a reaction catalyzed by the non-ribosomal peptide synthase sirP to form the diketopiperazine (DKP) backbone (PubMed:18272357). Further bishydroxylation of the DKP performed by the cytochrome P450 monooxygenase sirC leads to the production of the intermediate phomamide (PubMed:27390873). This step is essential to form the reactive thiol group required for toxicity of sirodesmin PL (PubMed:27390873). The next steps of sirodesmin biosynthesis are not well understood yet, but some predictions could be made from intermediate compounds identification (PubMed:18272357). Phomamide is converted into phomalizarine via oxidation, probably by sirT (PubMed:18272357). Further oxidation, methylation (by sirM or sirN) and reduction steps convert phomalizarine to deacetyl sirodesmin (PubMed:18272357). Finally, acetyltransferase sirH probably acetylates deacetyl sirodesmin to produce sirodesmin PL (PubMed:18272357).
  Evidence for the pathway: curator inference (PMID:15387811)
Member: 4-O-dimethylallyl-L-tyrosine synthase, gene sirD, UniProt Q6Q874, EC 2.5.1.122
  L-tyrosine + dimethylallyl diphosphate = 4-O-dimethylallyl-L-tyrosine + diphosphate [RHEA:41584] PMID:19762440, PMID:21038099, PMID:24083562
  Evidence for the pathway: curator inference (PMID:15387811)
Member: Cytochrome P450 monooxygenase sirE, gene sirE, UniProt Q6Q879, EC 1.-.-.-
  Cofactors: heme
  Location: Membrane; Single-pass membrane protein
  Function: Cytochrome P450 monooxygenase; part of the gene cluster that mediates the biosynthesis of sirodesmin PL, an epipolythiodioxopiperazine (ETP) characterized by a disulfide bridged cyclic dipeptide and that acts as a phytotoxin which is involved in the blackleg didease of canola (PubMed:15387811, PubMed:18272357, PubMed:19762440). SirD catalyzes the O-prenylation of L-tyrosine (L-Tyr) in the presence of dimethylallyl diphosphate (DMAPP) to yield 4-O-dimethylallyl-L-Tyr, and therefore represents probably the first pathway-specific enzyme in the biosynthesis of sirodesmin PL (PubMed:19762440, PubMed:21038099, PubMed:24083562). 4-O-dimethylallyl-L-Tyr, then undergoes condensation with L-Ser in a reaction catalyzed by the non-ribosomal peptide synthase sirP to form the diketopiperazine (DKP) backbone (PubMed:18272357). Further bishydroxylation of the DKP performed by the cytochrome P450 monooxygenase sirC leads to the production of the intermediate phomamide (PubMed:27390873). This step is essential to form the reactive thiol group required for toxicity of sirodesmin PL (PubMed:27390873). The next steps of sirodesmin biosynthesis are not well understood yet, but some predictions could be made from intermediate compounds identification (PubMed:18272357). Phomamide is converted into phomalizarine via oxidation, probably by sirT (PubMed:18272357). Further oxidation, methylation (by sirM or sirN) and reduction steps convert phomalizarine to deacetyl sirodesmin (PubMed:18272357). Finally, acetyltransferase sirH probably acetylates deacetyl sirodesmin to produce sirodesmin PL (PubMed:18272357).
  Evidence for the pathway: curator inference (PMID:15387811)
Member: Glutathione S-transferase sirG, gene sirG, UniProt Q6Q882, EC 2.5.1.18
  RX + glutathione = an S-substituted glutathione + a halide anion + H(+) [RHEA:16437] PMID:15387811
  Evidence for the pathway: curator inference (PMID:15387811)
Member: Acetyltransferase sirH, gene sirH, UniProt Q6Q889, EC 2.3.1.-
  Location: Membrane; Multi-pass membrane protein
  Function: Acetyltransferase; part of the gene cluster that mediates the biosynthesis of sirodesmin PL, an epipolythiodioxopiperazine (ETP) characterized by a disulfide bridged cyclic dipeptide and that acts as a phytotoxin which is involved in the blackleg didease of canola (PubMed:15387811, PubMed:18272357, PubMed:19762440). SirD catalyzes the O-prenylation of L-tyrosine (L-Tyr) in the presence of dimethylallyl diphosphate (DMAPP) to yield 4-O-dimethylallyl-L-Tyr, and therefore represents probably the first pathway-specific enzyme in the biosynthesis of sirodesmin PL (PubMed:19762440, PubMed:21038099, PubMed:24083562). 4-O-dimethylallyl-L-Tyr, then undergoes condensation with L-Ser in a reaction catalyzed by the non-ribosomal peptide synthase sirP to form the diketopiperazine (DKP) backbone (PubMed:18272357). Further bishydroxylation of the DKP performed by the cytochrome P450 monooxygenase sirC leads to the production of the intermediate phomamide (PubMed:27390873). This step is essential to form the reactive thiol group required for toxicity of sirodesmin PL (PubMed:27390873). The next steps of sirodesmin biosynthesis are not well understood yet, but some predictions could be made from intermediate compounds identification (PubMed:18272357). Phomamide is converted into phomalizarine via oxidation, probably by sirT (PubMed:18272357). Further oxidation, methylation (by sirM or sirN) and reduction steps convert phomalizarine to deacetyl sirodesmin (PubMed:18272357). Finally, acetyltransferase sirH probably acetylates deacetyl sirodesmin to produce sirodesmin PL (PubMed:18272357).
  Evidence for the pathway: curator inference (PMID:15387811)
Member: Probable aminotransferase sirI, gene sirI, UniProt Q6Q887, EC 2.6.1.-
  Cofactors: pyridoxal 5'-phosphate
  Function: Probable aminotransferase; part of the gene cluster that mediates the biosynthesis of sirodesmin PL, an epipolythiodioxopiperazine (ETP) characterized by a disulfide bridged cyclic dipeptide and that acts as a phytotoxin which is involved in the blackleg didease of canola (PubMed:15387811, PubMed:18272357, PubMed:19762440). SirD catalyzes the O-prenylation of L-tyrosine (L-Tyr) in the presence of dimethylallyl diphosphate (DMAPP) to yield 4-O-dimethylallyl-L-Tyr, and therefore represents probably the first pathway-specific enzyme in the biosynthesis of sirodesmin PL (PubMed:19762440, PubMed:21038099, PubMed:24083562). 4-O-dimethylallyl-L-Tyr, then undergoes condensation with L-Ser in a reaction catalyzed by the non-ribosomal peptide synthase sirP to form the diketopiperazine (DKP) backbone (PubMed:18272357). Further bishydroxylation of the DKP performed by the cytochrome P450 monooxygenase sirC leads to the production of the intermediate phomamide (PubMed:27390873). This step is essential to form the reactive thiol group required for toxicity of sirodesmin PL (PubMed:27390873). The next steps of sirodesmin biosynthesis are not well understood yet, but some predictions could be made from intermediate compounds identification (PubMed:18272357). Phomamide is converted into phomalizarine via oxidation, probably by sirT (PubMed:18272357). Further oxidation, methylation (by sirM or sirN) and reduction steps convert phomalizarine to deacetyl sirodesmin (PubMed:18272357). Finally, acetyltransferase sirH probably acetylates deacetyl sirodesmin to produce sirodesmin PL (PubMed:18272357).
  Evidence for the pathway: curator inference (PMID:15387811)
Member: Dipeptidase sirJ, gene sirJ, UniProt Q6Q886, EC 3.4.13.19
  an L-aminoacyl-L-amino acid + H2O = 2 an L-alpha-amino acid [RHEA:48940]
  Cofactors: Zn(2+)
  Evidence for the pathway: curator inference (PMID:15387811)
Member: O-methyltransferase sirM, gene sirM, UniProt Q6Q880, EC 2.1.1.-
  Function: O-methyltransferase; part of the gene cluster that mediates the biosynthesis of sirodesmin PL, an epipolythiodioxopiperazine (ETP) characterized by a disulfide bridged cyclic dipeptide and that acts as a phytotoxin which is involved in the blackleg didease of canola (PubMed:15387811, PubMed:18272357, PubMed:19762440). SirD catalyzes the O-prenylation of L-tyrosine (L-Tyr) in the presence of dimethylallyl diphosphate (DMAPP) to yield 4-O-dimethylallyl-L-Tyr, and therefore represents probably the first pathway-specific enzyme in the biosynthesis of sirodesmin PL (PubMed:19762440, PubMed:21038099, PubMed:24083562). 4-O-dimethylallyl-L-Tyr, then undergoes condensation with L-Ser in a reaction catalyzed by the non-ribosomal peptide synthase sirP to form the diketopiperazine (DKP) backbone (PubMed:18272357). Further bishydroxylation of the DKP performed by the cytochrome P450 monooxygenase sirC leads to the production of the intermediate phomamide (PubMed:27390873). This step is essential to form the reactive thiol group required for toxicity of sirodesmin PL (PubMed:27390873). The next steps of sirodesmin biosynthesis are not well understood yet, but some predictions could be made from intermediate compounds identification (PubMed:18272357). Phomamide is converted into phomalizarine via oxidation, probably by sirT (PubMed:18272357). Further oxidation, methylation (by sirM or sirN) and reduction steps convert phomalizarine to deacetyl sirodesmin (PubMed:18272357). Finally, acetyltransferase sirH probably acetylates deacetyl sirodesmin to produce sirodesmin PL (PubMed:18272357).
  Evidence for the pathway: curator inference (PMID:15387811)
Member: N-methyltransferase sirN, gene sirN, UniProt Q6Q870, EC 2.1.1.-
  Function: N-methyltransferase; part of the gene cluster that mediates the biosynthesis of sirodesmin PL, an epipolythiodioxopiperazine (ETP) characterized by a disulfide bridged cyclic dipeptide and that acts as a phytotoxin which is involved in the blackleg didease of canola (PubMed:15387811, PubMed:18272357, PubMed:19762440). SirD catalyzes the O-prenylation of L-tyrosine (L-Tyr) in the presence of dimethylallyl diphosphate (DMAPP) to yield 4-O-dimethylallyl-L-Tyr, and therefore represents probably the first pathway-specific enzyme in the biosynthesis of sirodesmin PL (PubMed:19762440, PubMed:21038099, PubMed:24083562). 4-O-dimethylallyl-L-Tyr, then undergoes condensation with L-Ser in a reaction catalyzed by the non-ribosomal peptide synthase sirP to form the diketopiperazine (DKP) backbone (PubMed:18272357). Further bishydroxylation of the DKP performed by the cytochrome P450 monooxygenase sirC leads to the production of the intermediate phomamide (PubMed:27390873). This step is essential to form the reactive thiol group required for toxicity of sirodesmin PL (PubMed:27390873). The next steps of sirodesmin biosynthesis are not well understood yet but some predictions could be made from intermediate compounds identification (PubMed:18272357). Phomamide is converted into phomalizarine via oxidation, probably by sirT (PubMed:18272357). Further oxidation, methylation (by sirM or sirN) and reduction steps convert phomalizarine to deacetyl sirodesmin (PubMed:18272357). Finally, acetyltransferase sirH probably acetylates deacetyl sirodesmin to produce sirodesmin PL (PubMed:18272357).
  Evidence for the pathway: curator inference (PMID:15387811)
Member: Oxidoreductase sirO, gene sirO, UniProt Q6Q875, EC 1.1.1.-
  Function: Oxidoreductase; part of the gene cluster that mediates the biosynthesis of sirodesmin PL, an epipolythiodioxopiperazine (ETP) characterized by a disulfide bridged cyclic dipeptide and that acts as a phytotoxin which is involved in the blackleg didease of canola (PubMed:15387811, PubMed:18272357, PubMed:19762440). SirD catalyzes the O-prenylation of L-tyrosine (L-Tyr) in the presence of dimethylallyl diphosphate (DMAPP) to yield 4-O-dimethylallyl-L-Tyr, and therefore represents probably the first pathway-specific enzyme in the biosynthesis of sirodesmin PL (PubMed:19762440, PubMed:21038099, PubMed:24083562). 4-O-dimethylallyl-L-Tyr, then undergoes condensation with L-Ser in a reaction catalyzed by the non-ribosomal peptide synthase sirP to form the diketopiperazine (DKP) backbone (PubMed:18272357). Further bishydroxylation of the DKP performed by the cytochrome P450 monooxygenase sirC leads to the production of the intermediate phomamide (PubMed:27390873). This step is essential to form the reactive thiol group required for toxicity of sirodesmin PL (PubMed:27390873). The next steps of sirodesmin biosynthesis are not well understood yet, but some predictions could be made from intermediate compounds identification (PubMed:18272357). Phomamide is converted into phomalizarine via oxidation, probably by sirT (PubMed:18272357). Further oxidation, methylation (by sirM or sirN) and reduction steps convert phomalizarine to deacetyl sirodesmin (PubMed:18272357). Finally, acetyltransferase sirH probably acetylates deacetyl sirodesmin to produce sirodesmin PL (PubMed:18272357).
  Evidence for the pathway: curator inference (PMID:15387811)
Member: Nonribosomal peptide synthetase sirP, gene sirP, UniProt Q6Q883, EC 6.3.2.-
  Function: Nonribosomal peptide synthetase; part of the gene cluster that mediates the biosynthesis of sirodesmin PL, an epipolythiodioxopiperazine (ETP) characterized by a disulfide bridged cyclic dipeptide and that acts as a phytotoxin which is involved in the blackleg didease of canola (PubMed:15387811, PubMed:18272357, PubMed:19762440). SirD catalyzes the O-prenylation of L-tyrosine (L-Tyr) in the presence of dimethylallyl diphosphate (DMAPP) to yield 4-O-dimethylallyl-L-Tyr, and therefore represents probably the first pathway-specific enzyme in the biosynthesis of sirodesmin PL (PubMed:19762440, PubMed:21038099, PubMed:24083562). 4-O-dimethylallyl-L-Tyr, then undergoes condensation with L-Ser in a reaction catalyzed by the non-ribosomal peptide synthase sirP to form the diketopiperazine (DKP) backbone (PubMed:18272357). Further bishydroxylation of the DKP performed by the cytochrome P450 monooxygenase sirC leads to the production of the intermediate phomamide (PubMed:27390873). This step is essential to form the reactive thiol group required for toxicity of sirodesmin PL (PubMed:27390873). The next steps of sirodesmin biosynthesis are not well understood yet, but some predictions could be made from intermediate compounds identification (PubMed:18272357). Phomamide is converted into phomalizarine via oxidation, probably by sirT (PubMed:18272357). Further oxidation, methylation (by sirM or sirN) and reduction steps convert phomalizarine to deacetyl sirodesmin (PubMed:18272357). Finally, acetyltransferase sirH probably acetylates deacetyl sirodesmin to produce sirodesmin PL (PubMed:18272357).
  Evidence for the pathway: curator inference (PMID:15387811)
Member: Short chain dehydrogenase sirQ, gene sirQ, UniProt Q6Q888, EC 1.-.-.-
  Function: Short chain dehydrogenase; part of the gene cluster that mediates the biosynthesis of sirodesmin PL, an epipolythiodioxopiperazine (ETP) characterized by a disulfide bridged cyclic dipeptide and that acts as a phytotoxin which is involved in the blackleg didease of canola (PubMed:15387811, PubMed:18272357, PubMed:19762440). SirD catalyzes the O-prenylation of L-tyrosine (L-Tyr) in the presence of dimethylallyl diphosphate (DMAPP) to yield 4-O-dimethylallyl-L-Tyr, and therefore represents probably the first pathway-specific enzyme in the biosynthesis of sirodesmin PL (PubMed:19762440, PubMed:21038099, PubMed:24083562). 4-O-dimethylallyl-L-Tyr, then undergoes condensation with L-Ser in a reaction catalyzed by the non-ribosomal peptide synthase sirP to form the diketopiperazine (DKP) backbone (PubMed:18272357). Further bishydroxylation of the DKP performed by the cytochrome P450 monooxygenase sirC leads to the production of the intermediate phomamide (PubMed:27390873). This step is essential to form the reactive thiol group required for toxicity of sirodesmin PL (PubMed:27390873). The next steps of sirodesmin biosynthesis are not well understood yet, but some predictions could be made from intermediate compounds identification (PubMed:18272357). Phomamide is converted into phomalizarine via oxidation, probably by sirT (PubMed:18272357). Further oxidation, methylation (by sirM or sirN) and reduction steps convert phomalizarine to deacetyl sirodesmin (PubMed:18272357). Finally, acetyltransferase sirH probably acetylates deacetyl sirodesmin to produce sirodesmin PL (PubMed:18272357).
  Evidence for the pathway: curator inference (PMID:15387811)
Member: Short chain dehydrogenase sirR, gene sirR, UniProt Q6Q885, EC 1.-.-.-
  Function: Short chain dehydrogenase; part of the gene cluster that mediates the biosynthesis of sirodesmin PL, an epipolythiodioxopiperazine (ETP) characterized by a disulfide bridged cyclic dipeptide and that acts as a phytotoxin which is involved in the blackleg didease of canola (PubMed:15387811, PubMed:18272357, PubMed:19762440). SirD catalyzes the O-prenylation of L-tyrosine (L-Tyr) in the presence of dimethylallyl diphosphate (DMAPP) to yield 4-O-dimethylallyl-L-Tyr, and therefore represents probably the first pathway-specific enzyme in the biosynthesis of sirodesmin PL (PubMed:19762440, PubMed:21038099, PubMed:24083562). 4-O-dimethylallyl-L-Tyr, then undergoes condensation with L-Ser in a reaction catalyzed by the non-ribosomal peptide synthase sirP to form the diketopiperazine (DKP) backbone (PubMed:18272357). Further bishydroxylation of the DKP performed by the cytochrome P450 monooxygenase sirC leads to the production of the intermediate phomamide (PubMed:27390873). This step is essential to form the reactive thiol group required for toxicity of sirodesmin PL (PubMed:27390873). The next steps of sirodesmin biosynthesis are not well understood yet, but some predictions could be made from intermediate compounds identification (PubMed:18272357). Phomamide is converted into phomalizarine via oxidation, probably by sirT (PubMed:18272357). Further oxidation, methylation (by sirM or sirN) and reduction steps convert phomalizarine to deacetyl sirodesmin (PubMed:18272357). Finally, acetyltransferase sirH probably acetylates deacetyl sirodesmin to produce sirodesmin PL (PubMed:18272357).
  Evidence for the pathway: curator inference (PMID:15387811)
Member: Short chain dehydrogenase sirS, gene sirS, UniProt Q6Q878, EC 1.-.-.-
  Function: Short chain dehydrogenase; part of the gene cluster that mediates the biosynthesis of sirodesmin PL, an epipolythiodioxopiperazine (ETP) characterized by a disulfide bridged cyclic dipeptide and that acts as a phytotoxin which is involved in the blackleg didease of canola (PubMed:15387811, PubMed:18272357, PubMed:19762440). SirD catalyzes the O-prenylation of L-tyrosine (L-Tyr) in the presence of dimethylallyl diphosphate (DMAPP) to yield 4-O-dimethylallyl-L-Tyr, and therefore represents probably the first pathway-specific enzyme in the biosynthesis of sirodesmin PL (PubMed:19762440, PubMed:21038099, PubMed:24083562). 4-O-dimethylallyl-L-Tyr, then undergoes condensation with L-Ser in a reaction catalyzed by the non-ribosomal peptide synthase sirP to form the diketopiperazine (DKP) backbone (PubMed:18272357). Further bishydroxylation of the DKP performed by the cytochrome P450 monooxygenase sirC leads to the production of the intermediate phomamide (PubMed:27390873). This step is essential to form the reactive thiol group required for toxicity of sirodesmin PL (PubMed:27390873). The next steps of sirodesmin biosynthesis are not well understood yet, but some predictions could be made from intermediate compounds identification (PubMed:18272357). Phomamide is converted into phomalizarine via oxidation, probably by sirT (PubMed:18272357). Further oxidation, methylation (by sirM or sirN) and reduction steps convert phomalizarine to deacetyl sirodesmin (PubMed:18272357). Finally, acetyltransferase sirH probably acetylates deacetyl sirodesmin to produce sirodesmin PL (PubMed:18272357).
  Evidence for the pathway: curator inference (PMID:15387811)
Member: Thioredoxin reductase sirT, gene sirT, UniProt Q6Q873, EC 1.8.1.-
  Cofactors: FAD
  Function: Thioredoxin reductase; part of the gene cluster that mediates the biosynthesis of sirodesmin PL, an epipolythiodioxopiperazine (ETP) characterized by a disulfide bridged cyclic dipeptide and that acts as a phytotoxin which is involved in the blackleg didease of canola (PubMed:15387811, PubMed:18272357, PubMed:19762440). SirD catalyzes the O-prenylation of L-tyrosine (L-Tyr) in the presence of dimethylallyl diphosphate (DMAPP) to yield 4-O-dimethylallyl-L-Tyr, and therefore represents probably the first pathway-specific enzyme in the biosynthesis of sirodesmin PL (PubMed:19762440, PubMed:21038099, PubMed:24083562). 4-O-dimethylallyl-L-Tyr, then undergoes condensation with L-Ser in a reaction catalyzed by the non-ribosomal peptide synthase sirP to form the diketopiperazine (DKP) backbone (PubMed:18272357). Further bishydroxylation of the DKP performed by the cytochrome P450 monooxygenase sirC leads to the production of the intermediate phomamide (PubMed:27390873). This step is essential to form the reactive thiol group required for toxicity of sirodesmin PL (PubMed:27390873). The next steps of sirodesmin biosynthesis are not well understood yet, but some predictions could be made from intermediate compounds identification (PubMed:18272357). Phomamide is converted into phomalizarine via oxidation, probably by sirT (PubMed:18272357). Further oxidation, methylation (by sirM or sirN) and reduction steps convert phomalizarine to deacetyl sirodesmin (PubMed:18272357). Finally, acetyltransferase sirH probably acetylates deacetyl sirodesmin to produce sirodesmin PL (PubMed:18272357).
  Evidence for the pathway: curator inference (PMID:15387811)
